Relations of Homo sapiens HLCS in KEGG, through Pathway Commons
Pathway Commons derived these pairs by rule from the database's reactions. Any PMIDs belong to those reactions, and may not test the pair.

HLCS catalyses a step that follows the step catalysed by AACS; AARS2; ADPRM; AK3; CARNS1; CARS2; DARS1; ENTPD3; FARSA; FHIT; GARS1; HARS2; IARS1; IARS2; KARS1; LARS2; MARS1; NARS1; NUDT12; NUDT2; NUDT5; NUDT9; PARS2; PDE10A; PDE11A.
HLCS catalyses a step that follows the step catalysed by PDE1A; PDE1B; PDE1C; PDE2A; PDE3A; PDE3B; PDE4A; PDE4B; PDE4C; PDE4D; PDE5A; PDE6A; PDE6B; PDE6C; PDE6D; PDE6G; PDE6H; PDE7A; PDE7B; PDE8A; PDE8B; PDE9A; RARS1; RARS2; SARS1.
HLCS catalyses a step that follows the step catalysed by SARS2; TARS2; VARS1; WARS2; YARS2.
HLCS catalyses a step that precedes the step catalysed by CARNS1.